GR 113808
Cavia porcellus, Comparative Toxicogenomics Database, MeSH C082871

GR 113808 binds to protein:
- HTR4 (PMID 12502367)
